Organism: Leptothrix cholodnii (strain ATCC 51168 / LMG 8142 / SP-6) (Leptothrix discophora (strain SP-6))

Member: Acyl carrier protein, gene acpP (Lcho_0608), UniProt B1XZN7
  Location: Cytoplasm
  Function: Carrier of the growing fatty acid chain in fatty acid biosynthesis.
  Evidence for the pathway: by sequence model

Pathway: fatty acid biosynthesis (lipid metabolism) in Leptothrix cholodnii (strain ATCC 51168 / LMG 8142 / SP-6) (Leptothrix discophora (strain SP-6)).
